Curated chemical-gene interactions, Comparative Toxicogenomics Database
Organism: Rattus norvegicus

The compound results in decreased expression of protein:
- Atp2a1, Atp2a2, Cox4i1, Mfn2, Ndufa9, Ppargc1a, Sdha, Slc2a4 (PMID 28483572)
- Gck, Gclc, Hmox1, Nqo1, Pdx1, Slc2a2 (PMID 33359794)
- Apaf1, Bcl2, Ins1 (PMID 21982801)
- Bcl2l1 (PMID 22138235)
- Cat (PMID 19393637)

The compound results in increased expression of protein:
- Bad, Il6, Rela, Tnf (PMID 22138235)
- Apaf1, Casp9 (PMID 23092809)
- Bax (PMID 21982801)
- Uqcrc2 (PMID 28483572)

The compound results in increased activity of protein:
- Casp3, Casp9 (PMID 21982801)
- Mpo, Xdh (PMID 22138235)
- Ache (PMID 36297317)
- Acox1 (PMID 19693677)
- G6pc1 (PMID 25779343)

The compound results in decreased expression of mRNA:
- Gck, Gclc, Hmox1, Nfe2l2, Nqo1, Pdx1, Slc2a2 (PMID 33359794)

The compound results in decreased phosphorylation of protein:
- Insr, Irs1 (PMID 22138235)
- Akt1 (PMID 33359794)

The compound results in decreased activity of protein:
- Cat, Sod1 (PMID 10871429)
- Gsr (PMID 21982801)

The compound affects the localization of protein:
- Cycs, Slc2a4 (PMID 22138235)
- Nfe2l2 (PMID 33359794)

The compound results in increased expression of protein modified form:
- Casp3, Casp9 (PMID 22138235)

The compound results in increased phosphorylation of protein:
- Mapk1, Mapk3 (PMID 33359794)

The compound results in increased secretion of protein:
- Gip (PMID 6753106)

The compound results in decreased secretion of protein:
- Ins1 (PMID 21050842)

The compound results in increased degradation of protein:
- Parp1 (PMID 21982801)

Interactions in context:
- higenamine inhibits the reaction [the compound results in increased activity of ACHE protein] (PMID 36297317)
- nuciferine inhibits the reaction [the compound results in increased activity of ACHE protein] (PMID 36297317)
- Chromium inhibits the reaction [the compound results in increased activity of ACOX1 protein] (PMID 19693677)
- chromium tripicolinate inhibits the reaction [the compound results in increased activity of ACOX1 protein] (PMID 19693677)
- [the compound co-treated with Niacinamide] affects the expression of ADIPOQ protein (PMID 26429928)
- 2-(4-morpholinyl)-8-phenyl-4H-1-benzopyran-4-one inhibits the reaction [ginsenoside Rh4 inhibits the reaction [the compound results in decreased phosphorylation of AKT1 protein]] (PMID 33359794)
- ginsenoside Rh4 inhibits the reaction [the compound results in decreased phosphorylation of AKT1 protein] (PMID 33359794)
- Taurine inhibits the reaction [the compound results in increased expression of APAF1 protein] (PMID 23092809)
- imisopasem manganese inhibits the reaction [the compound results in decreased expression of ATP2A1 protein] (PMID 28483572)
- Taurine inhibits the reaction [the compound results in increased expression of BAD protein] (PMID 22138235)
- Taurine inhibits the reaction [the compound results in increased expression of BAX protein] (PMID 22138235, 23092809)
- Taurine inhibits the reaction [the compound results in decreased expression of BCL2 protein] (PMID 22138235, 23092809)
- Taurine inhibits the reaction [the compound results in decreased expression of BCL2L1 protein] (PMID 22138235)
- D-Glucaric acid, 1,4-lactone inhibits the reaction [the compound results in increased activity of CASP3 protein] (PMID 21982801)
- Taurine inhibits the reaction [the compound results in increased expression of CASP3 protein modified form] (PMID 22138235, 23092809)
- D-Glucaric acid, 1,4-lactone inhibits the reaction [the compound results in increased activity of CASP9 protein] (PMID 21982801)
- Taurine inhibits the reaction [the compound results in increased expression of CASP9 protein] (PMID 23092809)
- Taurine inhibits the reaction [the compound results in increased expression of CASP9 protein modified form] (PMID 22138235)
- 3,4-dihydroxyphenylethanol inhibits the reaction [the compound results in decreased expression of CAT protein] (PMID 19393637)
- Chromium inhibits the reaction [the compound results in decreased activity of CAT protein] (PMID 19693677)
- chromium tripicolinate inhibits the reaction [the compound results in decreased activity of CAT protein] (PMID 19693677)
- D-Glucaric acid, 1,4-lactone inhibits the reaction [the compound results in decreased activity of CAT protein] (PMID 21982801)
- higenamine inhibits the reaction [the compound results in decreased activity of CAT protein] (PMID 36297317)
- nuciferine inhibits the reaction [the compound results in decreased activity of CAT protein] (PMID 36297317)
- Plant Extracts inhibits the reaction [the compound results in decreased expression of CAT protein] (PMID 19393637)
- imisopasem manganese inhibits the reaction [the compound results in decreased expression of COX4I1 protein] (PMID 28483572)
- Taurine inhibits the reaction [the compound affects the localization of CYCS protein] (PMID 22138235, 23092809)
- Sodium Selenite inhibits the reaction [the compound results in increased activity of G6PC1 protein] (PMID 25779343)
- ginsenoside Rh4 inhibits the reaction [the compound results in decreased expression of GCK mRNA] (PMID 33359794)
- ginsenoside Rh4 inhibits the reaction [the compound results in decreased expression of GCK protein] (PMID 33359794)
- ginsenoside Rh4 inhibits the reaction [the compound results in decreased expression of GCLC mRNA] (PMID 33359794)
- ginsenoside Rh4 inhibits the reaction [the compound results in decreased expression of GCLC protein] (PMID 33359794)
- NFE2L2 protein affects the reaction [ginsenoside Rh4 inhibits the reaction [the compound results in decreased expression of GCLC protein]] (PMID 33359794)
- [the compound results in increased susceptibility to titanium dioxide] which results in increased activity of GPT protein (PMID 23873220)
- D-Glucaric acid, 1,4-lactone inhibits the reaction [the compound results in decreased activity of GSR protein] (PMID 21982801)
- ginsenoside Rh4 inhibits the reaction [the compound results in decreased expression of HMOX1 mRNA] (PMID 33359794)
- ginsenoside Rh4 inhibits the reaction [the compound results in decreased expression of HMOX1 protein] (PMID 33359794)
- NFE2L2 protein affects the reaction [ginsenoside Rh4 inhibits the reaction [the compound results in decreased expression of HMOX1 protein]] (PMID 33359794)
- Taurine inhibits the reaction [the compound results in increased expression of IL6 protein] (PMID 22138235)
- [the compound co-treated with Homocysteine] inhibits the reaction [Glucose results in increased secretion of INS1 protein] (PMID 27317948)
- the compound inhibits the reaction [Glucose results in increased secretion of INS1 protein] (PMID 19393637, 33359794)
- D-Glucaric acid, 1,4-lactone inhibits the reaction [the compound results in decreased expression of INS1 protein] (PMID 21982801)
- ginsenoside Rh4 inhibits the reaction [the compound inhibits the reaction [Glucose results in increased secretion of INS1 protein]] (PMID 33359794)
- NFE2L2 protein affects the reaction [ginsenoside Rh4 inhibits the reaction [the compound inhibits the reaction [Glucose results in increased secretion of INS1 protein]]] (PMID 33359794)
- Plant Preparations inhibits the reaction [the compound results in decreased secretion of INS1 protein] (PMID 21050842)
- [Sertraline binds to 2-Hydroxypropyl-beta-cyclodextrin] inhibits the reaction [the compound results in decreased expression of INS1 protein] (PMID 26593071)
- Sertraline inhibits the reaction [the compound results in decreased expression of INS1 protein] (PMID 26593071)
- Taurine inhibits the reaction [the compound results in decreased phosphorylation of INSR protein] (PMID 22138235)
- Taurine inhibits the reaction [the compound results in decreased phosphorylation of IRS1 protein] (PMID 22138235)
- ginsenoside Rh4 inhibits the reaction [the compound results in increased phosphorylation of MAPK1 protein] (PMID 33359794)
- ginsenoside Rh4 inhibits the reaction [the compound results in increased phosphorylation of MAPK3 protein] (PMID 33359794)
- imisopasem manganese inhibits the reaction [the compound results in decreased expression of MFN2 protein] (PMID 28483572)
- Taurine inhibits the reaction [the compound results in increased activity of MPO protein] (PMID 22138235)
- imisopasem manganese inhibits the reaction [the compound results in decreased expression of NDUFA9 protein] (PMID 28483572)
- 2-(4-morpholinyl)-8-phenyl-4H-1-benzopyran-4-one inhibits the reaction [ginsenoside Rh4 inhibits the reaction [the compound affects the localization of NFE2L2 protein]] (PMID 33359794)
- ginsenoside Rh4 inhibits the reaction [the compound affects the localization of NFE2L2 protein] (PMID 33359794)
- ginsenoside Rh4 inhibits the reaction [the compound results in decreased expression of NFE2L2 mRNA] (PMID 33359794)
- NFE2L2 protein affects the reaction [ginsenoside Rh4 inhibits the reaction [the compound results in decreased expression of NQO1 protein]] (PMID 33359794)
- ginsenoside Rh4 inhibits the reaction [the compound results in decreased expression of NQO1 mRNA] (PMID 33359794)
- ginsenoside Rh4 inhibits the reaction [the compound results in decreased expression of NQO1 protein] (PMID 33359794)
- the compound affects the reaction [imisopasem manganese results in increased expression of NRF1 protein] (PMID 28483572)
- D-Glucaric acid, 1,4-lactone inhibits the reaction [the compound results in increased degradation of PARP1 protein] (PMID 21982801)
- ginsenoside Rh4 inhibits the reaction [the compound results in decreased expression of PDX1 mRNA] (PMID 33359794)
- ginsenoside Rh4 inhibits the reaction [the compound results in decreased expression of PDX1 protein] (PMID 33359794)
- imisopasem manganese inhibits the reaction [the compound results in decreased expression of PPARGC1A protein] (PMID 28483572)
- Taurine inhibits the reaction [the compound results in increased expression of RELA protein] (PMID 22138235)
- imisopasem manganese inhibits the reaction [the compound results in decreased expression of SDHA protein] (PMID 28483572)
- ginsenoside Rh4 inhibits the reaction [the compound results in decreased expression of SLC2A2 mRNA] (PMID 33359794)
- ginsenoside Rh4 inhibits the reaction [the compound results in decreased expression of SLC2A2 protein] (PMID 33359794)
- imisopasem manganese inhibits the reaction [the compound results in decreased expression of SLC2A4 protein] (PMID 28483572)
- Taurine inhibits the reaction [the compound affects the localization of SLC2A4 protein] (PMID 22138235)
- Sulfur Dioxide inhibits the reaction [the compound results in decreased activity of SOD1 protein] (PMID 10871429)
- Taurine inhibits the reaction [the compound results in increased expression of TNF protein] (PMID 22138235)
- imisopasem manganese promotes the reaction [the compound results in increased expression of UQCRC2 protein] (PMID 28483572)
- Taurine inhibits the reaction [the compound results in increased activity of XDH protein] (PMID 22138235)

Effects on cell and tissue processes:
- [the compound results in increased susceptibility to titanium dioxide] which results in increased alkaline phosphatase activity, in Serum (PMID 23873220)
- the compound inhibits the reaction [Isoproterenol results in increased cardiac muscle contraction], in Heart (PMID 132978)
- [the compound co-treated with Cysteine] results in increased cell death, in Insulin-Secreting Cells, Cell Line, Tumor (PMID 27317948)
- the compound promotes the reaction [Homocysteine results in increased cell death], in Insulin-Secreting Cells, Cell Line, Tumor (PMID 27317948)
- the compound results in increased cell death, in Insulin-Secreting Cells, Cell Line, Tumor (PMID 27317948)
- [CAT protein co-treated with SOD1 protein] inhibits the reaction [the compound promotes the reaction [Homocysteine results in increased cell death]], in Insulin-Secreting Cells, Cell Line, Tumor (PMID 27317948)
- CAT protein inhibits the reaction [the compound promotes the reaction [Homocysteine results in increased cell death]], in Insulin-Secreting Cells, Cell Line, Tumor (PMID 27317948)
- Homocysteine promotes the reaction [the compound results in increased cell death], in Insulin-Secreting Cells, Cell Line, Tumor (PMID 27317948)
- SOD1 protein affects the reaction [the compound promotes the reaction [Homocysteine results in increased cell death]], in Insulin-Secreting Cells, Cell Line, Tumor (PMID 27317948)
- [the compound co-treated with Sulfur Dioxide] results in increased cellular lipid catabolic process, in Brain (PMID 10871429)
- the compound results in increased cellular lipid catabolic process, in Brain (PMID 10871429)
- the compound results in increased cellular lipid catabolic process, in Retina (PMID 10871429)
- the compound affects glucose homeostasis, in Blood (PMID 23092809)
- [the compound affects glucose homeostasis] which results in increased abundance of Glucose, in Blood (PMID 36297317)
- [[the compound co-treated with Niacinamide] affects glucose homeostasis] which results in increased abundance of Glucose, in Blood (PMID 26429928)
- Glyburide inhibits the reaction [[the compound affects glucose homeostasis] which results in increased abundance of Glucose], in Blood (PMID 36297317)
- higenamine inhibits the reaction [[the compound affects glucose homeostasis] which results in increased abundance of Glucose], in Blood (PMID 36297317)
- nuciferine inhibits the reaction [[the compound affects glucose homeostasis] which results in increased abundance of Glucose], in Blood (PMID 36297317)
- Taurine inhibits the reaction [the compound affects glucose homeostasis], in Blood (PMID 23092809)
- the compound results in decreased glucose import, in Liver (PMID 25779343)
- Sodium Selenite inhibits the reaction [the compound results in decreased glucose import], in Liver (PMID 25779343)
- the compound results in decreased glucose metabolic process, in Liver (PMID 25779343)
- Sodium Selenite inhibits the reaction [the compound results in decreased glucose metabolic process], in Liver (PMID 25779343)
- the compound results in decreased glutathione biosynthetic process, in Serum (PMID 23873220)
- [the compound affects glutathione metabolic process] which results in decreased abundance of Glutathione, in Serum (PMID 36297317)
- higenamine inhibits the reaction [[the compound affects glutathione metabolic process] which results in decreased abundance of Glutathione], in Serum (PMID 36297317)
- nuciferine inhibits the reaction [[the compound affects glutathione metabolic process] which results in decreased abundance of Glutathione], in Serum (PMID 36297317)
- [the compound co-treated with Sulfur Dioxide] results in decreased glutathione peroxidase activity, in Brain (PMID 10871429)
- the compound results in decreased glutathione peroxidase activity, in Brain (PMID 10871429)
- the compound results in decreased glutathione peroxidase activity, in Retina (PMID 10871429)
- the compound results in decreased glycogen biosynthetic process, in Liver (PMID 25779343)
- Sodium Selenite inhibits the reaction [the compound results in decreased glycogen biosynthetic process], in Liver (PMID 25779343)
- [the compound co-treated with Cysteine] results in increased hydrogen peroxide biosynthetic process, in Insulin-Secreting Cells, Cell Line, Tumor, Cytoplasm (PMID 27317948)
- the compound promotes the reaction [Homocysteine results in increased hydrogen peroxide biosynthetic process], in Insulin-Secreting Cells, Cell Line, Tumor, Cytoplasm (PMID 27317948)
- CAT protein inhibits the reaction [[the compound co-treated with Cysteine] results in increased hydrogen peroxide biosynthetic process], in Insulin-Secreting Cells, Cell Line, Tumor, Cytoplasm (PMID 27317948)
- CAT protein inhibits the reaction [the compound promotes the reaction [Homocysteine results in increased hydrogen peroxide biosynthetic process]], in Insulin-Secreting Cells, Cell Line, Tumor, Cytoplasm (PMID 27317948)
- the compound affects insulin metabolic process, in Plasma (PMID 23092809)
- Taurine inhibits the reaction [the compound affects insulin metabolic process], in Plasma (PMID 23092809)
- [the compound co-treated with Niacinamide] affects insulin secretion, in Serum (PMID 26429928)
- the compound results in increased lactate dehydrogenase activity, in Liver (PMID 25779343)
- [the compound results in increased susceptibility to titanium dioxide] which results in increased lactate dehydrogenase activity, in Serum (PMID 23873220)
- Sodium Selenite inhibits the reaction [the compound results in increased lactate dehydrogenase activity], in Liver (PMID 25779343)
- the compound results in increased L-aspartate:2-oxoglutarate aminotransferase activity, in Serum (PMID 23873220)
- [the compound results in increased susceptibility to titanium dioxide] which results in increased L-aspartate:2-oxoglutarate aminotransferase activity, in Serum (PMID 23873220)
- the compound results in increased lipid catabolic process, in Serum (PMID 23873220)
- [the compound results in increased membrane lipid catabolic process] which results in increased abundance of Thiobarbituric Acid Reactive Substances, in Blood (PMID 36297317)
- higenamine inhibits the reaction [[the compound results in increased membrane lipid catabolic process] which results in increased abundance of Thiobarbituric Acid Reactive Substances], in Blood (PMID 36297317)
- nuciferine inhibits the reaction [[the compound results in increased membrane lipid catabolic process] which results in increased abundance of Thiobarbituric Acid Reactive Substances], in Blood (PMID 36297317)
- the compound promotes the reaction [titanium dioxide results in increased necrotic cell death], in Liver (PMID 23873220)
- the compound results in increased negative regulation of glutathione peroxidase activity, in Serum (PMID 36297317)
- higenamine inhibits the reaction [the compound results in increased negative regulation of glutathione peroxidase activity], in Serum (PMID 36297317)
- nuciferine inhibits the reaction [the compound results in increased negative regulation of glutathione peroxidase activity], in Serum (PMID 36297317)
- the compound results in increased negative regulation of superoxide dismutase activity, in Blood (PMID 36297317)
- higenamine inhibits the reaction [the compound results in increased negative regulation of superoxide dismutase activity], in Blood (PMID 36297317)
- nuciferine inhibits the reaction [the compound results in increased negative regulation of superoxide dismutase activity], in Blood (PMID 36297317)
- the compound affects positive regulation of apoptotic process, in Liver (PMID 23092809)
- Taurine inhibits the reaction [the compound affects positive regulation of apoptotic process], in Liver (PMID 23092809)
- the compound affects positive regulation of cellular response to oxidative stress, in Liver (PMID 23092809)
- Taurine inhibits the reaction [the compound results in increased positive regulation of cellular response to oxidative stress], in Liver (PMID 23092809)
- the compound affects positive regulation of reactive oxygen species metabolic process, in Liver (PMID 23092809)
- Taurine inhibits the reaction [the compound affects positive regulation of reactive oxygen species metabolic process], in Liver (PMID 23092809)
- the compound affects positive regulation of release of cytochrome c from mitochondria, in Liver, Mitochondria (PMID 23092809)
- Taurine inhibits the reaction [the compound affects positive regulation of release of cytochrome c from mitochondria], in Liver, Mitochondria (PMID 23092809)
- the compound inhibits the reaction [Acetylcholine results in decreased regulation of blood pressure], in Cardiovascular System (PMID 132978)
- the compound inhibits the reaction [Isoproterenol results in decreased regulation of blood pressure], in Cardiovascular System (PMID 132978)
- the compound inhibits the reaction [Norepinephrine results in increased regulation of blood pressure], in Cardiovascular System (PMID 132978)
- the compound inhibits the reaction [Isoproterenol results in increased regulation of heart rate], in Heart (PMID 132978)
- the compound results in increased superoxide anion generation, in Serum (PMID 23873220)

Compound: Alloxan (MeSH D000496)
